Transport systems of one family in the Transporter Classification Database (Putative transport proteins).

Uncharacterized 6 TMS membrane protein of 360 aas.
Example: UP of Candidatus Heimdallarchaeota archaeon AB_125 (marine sediment metagenome)
Protein: OLS28508 - OLS28508.1 hypothetical protein HeimAB125_23740 - Candidatus Heimdallarchaeota archaeon AB_125 - 6 TMS

Uncharacterized protein of 329 aas and 6 TMSs.
Example: UP of Eggerthella lenta
Protein: WP_114534531.1 - hypothetical protein - Eggerthella lenta - 6 TMS

Uncharacterized protein of 430 aas and 7 TMSs in a 3 + 3 + 1 TMS arrangement.
Example: UP of Candidatus Heimdallarchaeota archaeon AB_125 (marine sediment metagenome)
Protein: OLS28508.1 - hypothetical protein HeimAB125_23740 - Candidatus Heimdallarchaeota archaeon AB_125 - 6 TMS

Uncharacterized protein of 341 aas and 6 TMSs
Example: UP of Anaerolineaceae bacterium
Protein: HCU57832.1 - TPA: hypothetical protein DF984_06365 - Anaerolineaceae bacterium - 6 TMS

Uncharacterized protein of 320 aas and 6 TMSs
Example: UP of Shewanella baltica
Protein: WP_115335551.1 - hypothetical protein - Shewanella baltica - 6 TMS

Uncharacterized protein of 319 aas and 6 TMSs, with an N-terminal hydrohilic domain.
Example: UP of Methanocella paludicola
Protein: BAI61771.1 - hypothetical protein MCP_1699 - Methanocella paludicola SANAE - 6 TMS

Uncharacterized protein of 362 aas and 6 TMSs
Example: UP of Candidatus Lokiarchaeota archaeon (sediment metagenome)
Protein: TFF86251.1 - hypothetical protein EU551_02005 - Candidatus Lokiarchaeota archaeon - 6 TMS

Uncharacterized protein of 356 aas and 6 TMSs
Example: UP of Candidatus Heimdallarchaeota archaeon LC_3 (marine sediment metagenome)
Protein: OLS16511.1 - hypothetical protein HeimC3_54540 - Candidatus Heimdallarchaeota archaeon LC_3 - 6 TMS

Uncharacterized protein of 363 aas and 6 TMSs
Example: UP of Candidatus Heimdallarchaeota archaeon B3_Heim (marine sediment metagenome)
Protein: PWI46967.1 - hypothetical protein CEE45_14090 - Candidatus Heimdallarchaeota archaeon B3_Heim - 6 TMS

This is The Uncharacterized Archaeal/Bacterial 6 TMS Protein (UAB6P) Family (TC 9.B.349).